# VIRMA
Organism: Homo sapiens

Complexes listed under this subunit:
1. WTAP x2, ZC3H13, VIRMA [PDB; PDB:7vf2]
2. WTAP x2, VIRMA [PDB; PDB:7yg4, PDB:7vf5]